Kinetic measurements of one enzymatic reaction
Mus musculus: enzyme, Stat1 (P42225). Source: Control mechanism of JAK/STAT signal transduction pathway (PMID 12527385).
  forward direction; tissue liver; unimolecular rate constant 0.05 s^-1

Reaction: STAT1 <-> STAT1 (SABIO-RK)